Ginsenoside Rh4 Suppresses Metastasis of Esophageal Cancer and Expression of c-Myc via Targeting the Wnt/Beta-Catenin Signaling Pathway
Ginsenoside Rh4 Suppresses Metastasis of Esophageal Cancer and Expression of c-Myc via Targeting the Wnt/β-Catenin Signaling Pathway. Jun Chen, et al. Nutrients. 2022 Aug;14(15):3042. PMC9331240, F9

Proposed molecular mechanism of Rh4 anti-metastasis of ESCC.

Text mining of the figure suggests these Mus musculus genes: Ctnnb1, Cdh1, Myc, Cdh2
